Automatic matches of the figure's words to Homo sapiens gene names (unchecked): FST, INHBA, LAMC1, LAMA2, THBS1, EGFR, SMAD1, SMAD3, SMAD4, SRC, RHO, CDC42, ATR, AKT3, CCND2, PSEN1, NCSTN, FZD9, TCF4, GBP2, CTNNB1, FZD8, GSK3B, APC

Caption: Genes with differential expression in the carcinoma and papillary adenocarcinoma tumors were assembled into distinct metabolic pathways. KEGG pathway analysis was performed using DAVID software. Light gray background – significantly (P < 0.05) higher expression in carcinoma; gray background – no significant difference; black background – significantly (P < 0.05) higher expression in papillary adenocarcinoma; frame around background – over twofold difference. The underlined letters C (carcinoma) or P (papillary adenocarcinoma) which follow the gene name indicate an exclusive effect in one of the two tumor phenotypes compared to the mammary gland. The direction of the arrows indicates the type of change (up- or downregulation). One arrow – statistically significant (P < 0.05) difference. Two arrows – statistically significant and over twofold difference.
Paper: Different gene-expression profiles for the poorly differentiated carcinoma and the highly differentiated papillary adenocarcinoma in mammary glands support distinct metabolic pathways. Tali Eilon, et al. BMC Cancer. 2008;8:270-270. PMC2564980, F5
Pathway figure: Genes with differential expression in the carcinoma and papillary adenocarcinoma tumors were assembled into distinct metabolic pathways
